Pathway: gluconeogenesis
Organism: Pseudomonas putida (strain W619)

Class: Carbohydrate biosynthesis

Member: Fructose-1,6-bisphosphatase class 1, gene fbp (PputW619_0423), UniProt B1J2P7, EC 3.1.3.11
  beta-D-fructose 1,6-bisphosphate + H2O = beta-D-fructose 6-phosphate + phosphate [RHEA:11064]
  Cofactors: Mg(2+)
  Location: Cytoplasm
  Evidence for the pathway: by sequence model
Member: Phosphoenolpyruvate carboxykinase (ATP), gene pckA (PputW619_4959), UniProt B1JET1, EC 4.1.1.49
  oxaloacetate + ATP = phosphoenolpyruvate + ADP + CO2 [RHEA:18617]
  Cofactors: Mn(2+)
  Location: Cytoplasm
  Function: Involved in the gluconeogenesis. Catalyzes the conversion of oxaloacetate (OAA) to phosphoenolpyruvate (PEP) through direct phosphoryl transfer between the nucleoside triphosphate and OAA.
  Evidence for the pathway: by sequence model
Member: Glucose-6-phosphate isomerase, gene pgi (PputW619_0732), UniProt B1J2C0, EC 5.3.1.9
  alpha-D-glucose 6-phosphate = beta-D-fructose 6-phosphate [RHEA:11816]
  Location: Cytoplasm
  Function: Catalyzes the reversible isomerization of glucose-6-phosphate to fructose-6-phosphate.
  Evidence for the pathway: by sequence model
Member: Triosephosphate isomerase, gene tpiA (PputW619_0717), UniProt B1J266, EC 5.3.1.1
  D-glyceraldehyde 3-phosphate = dihydroxyacetone phosphate [RHEA:18585]
  Location: Cytoplasm
  Evidence for the pathway: by sequence model
